MNXR176325: UDP-galactose-dependent digalactosyldiacylglycerol synthase

Reaction: UDP + H(+) + 1-18:2-2-16:2-digalactosyldiacylglycerol = UDP-alpha-D-galactose + (2S)-1-O-(7Z,10Z)-hexadecadienoyl-2-O-linoleoyl-3-O-beta-D-galactopyranosyl-sn-glycerol
Mass and charge balanced.
Compounds:
- UDP (MNXM1102128; chebi:58223), C9H11N2O12P2, charge -3, SMILES O=C1C=CN([C@@H]2O[C@H](COP(=O)([O-])OP(=O)([O-])[O-])[C@@H](O)[C@H]2O)C(=O)N1
- H(+) (MNXM1; mnx:PROTON), H, charge 1, SMILES [H+]
- 1-18:2-2-16:2-digalactosyldiacylglycerol (MNXM32563; metacycM:CPD-8302), C49H84O15, charge 0, SMILES CCCCC/C=C\C/C=C\CCCCCCCC(=O)OCC(COC1OC(COC2OC(CO)C(O)C(O)C2O)C(O)C(O)C1O)OC(=O)CCCCC/C=C\C/C=C\CCCCC
- UDP-alpha-D-galactose (MNXM1104754; chebi:66914), C15H22N2O17P2, charge -2, SMILES O=C1C=CN([C@@H]2O[C@H](COP(=O)([O-])OP(=O)([O-])O[C@H]3O[C@H](CO)[C@H](O)[C@H](O)[C@H]3O)[C@@H](O)[C@H]2O)C(=O)N1
- (2S)-1-O-(7Z,10Z)-hexadecadienoyl-2-O-linoleoyl-3-O-beta-D-galactopyranosyl-sn-glycerol (MNXM6594; chebi:83006), C43H74O10, charge 0, SMILES CCCCC/C=C\C/C=C\CCCCCCCC(=O)OC[C@H](CO[C@@H]1O[C@H](CO)[C@H](O)[C@H](O)[C@H]1O)OC(=O)CCCCC/C=C\C/C=C\CCCCC
EC numbers: 2.4.1.241 (digalactosyldiacylglycerol synthase)

The same reaction in each source database:
- ModelSEED rxn22689 (UDP-galactose-dependent digalactosyldiacylglycerol synthase; DGD1; DGD2; DGDG synthase (ambiguous); RXN-1225.c.metaexp.CPD-2189_CPD-8302; UDP-galactose-dependent DGDG synthase; UDP-galactose:3-(beta-D-galactosyl)-1,2-diacyl-sn-glycerol 6-alpha-galactosyltransferase; UDP-galactose:MGDG galactosyltransferase; digalactosyldiacylglycerol synthase): UDP-galactose + 1-(9Z,12Z-octadecadienoyl)-2-(7Z,10Z-hexadecadienoyl)-3-O-beta-D-galactosyl-sn-glycerol = UDP + 1-(9Z,12Z-octadecadienoyl)-2-(7Z,10Z-hexadecadienoyl)-3-O-[alpha-D-galactosyl-(1->6)-O-beta-D-galactosyl]-sn-glycerol
- ModelSEED rxn37133 (UDP-galactose-dependent digalactosyldiacylglycerol synthase; DGD1; DGD2; DGDG synthase (ambiguous); RXN-1225.d.metaexp.CPD-2189_CPD-8302; UDP-galactose-dependent DGDG synthase; UDP-galactose:3-(beta-D-galactosyl)-1,2-diacyl-sn-glycerol 6-alpha-galactosyltransferase; UDP-galactose:MGDG galactosyltransferase; digalactosyldiacylglycerol synthase): UDP-galactose + 1-(9Z,12Z-octadecadienoyl)-2-(7Z,10Z-hexadecadienoyl)-3-O-beta-D-galactosyl-sn-glycerol = UDP + 1-(9Z,12Z-octadecadienoyl)-2-(7Z,10Z-hexadecadienoyl)-3-O-[alpha-D-galactosyl-(1->6)-O-beta-D-galactosyl]-sn-glycerol
